Target: hsa-miR-27b
Organism: Homo sapiens
Identifier: MIMAT0000419

Regulation collected from pathway and interaction resources:
- E2F1 (Transcription factor E2F1) activates (majority of sources) or inhibits hsa-miR-27b [TransmiR; PMID 26041881, 26961310]
- RELA (Transcription factor p65) induces transcription of hsa-miR-27b [TransmiR; PMID 20144951, 26687158]
- DNMT1 (DNA (cytosine-5)-methyltransferase 1) represses transcription of hsa-miR-27b [TransmiR; PMID 25333344]
- E2F3 (Transcription factor E2F3) induces transcription of hsa-miR-27b [TransmiR; PMID 26961310]
- E2F7 (Transcription factor E2F7) represses transcription of hsa-miR-27b [TransmiR; PMID 26961310]
- ESR2 (Estrogen receptor beta) induces transcription of hsa-miR-27b [TransmiR; PMID 22231442]
- KMT2A (Histone-lysine N-methyltransferase 2A) induces transcription of hsa-miR-27b [TransmiR; PMID 24824656]
- MEN1 (Menin) induces transcription of hsa-miR-27b [TransmiR; PMID 24824656]
- MYCN (N-myc proto-oncogene protein) represses transcription of hsa-miR-27b [TransmiR; PMID 27167114]
- NFKB1 (Nuclear factor NF-kappa-B p105 subunit) represses transcription of hsa-miR-27b [TransmiR; PMID 22660635]
- STAT3 (Signal transducer and activator of transcription 3) induces transcription of hsa-miR-27b [TransmiR; PMID 24341525]
- TP53 (Cellular tumor antigen p53) represses transcription of hsa-miR-27b [TransmiR; PMID 26886852]